Particulate Matter (part 2 of 7)
Danio rerio, Comparative Toxicogenomics Database, MeSH D052638

- [Vehicle Emissions results in increased abundance of Particulate Matter] which results in increased expression of CASP3B mRNA (PMID 34057650)
- [Vehicle Emissions results in increased abundance of Particulate Matter] which results in increased expression of CASP3B protein (PMID 34057650)
- [Vehicle Emissions results in increased abundance of Particulate Matter] which results in increased expression of CASP6 mRNA (PMID 34057650)
- [Vehicle Emissions results in increased abundance of Particulate Matter] which results in increased expression of CASPB mRNA (PMID 36371460)
- [Air Pollutants results in increased abundance of Particulate Matter] which results in decreased expression of CAT mRNA (PMID 38590343)
- Resveratrol inhibits the reaction [Particulate Matter results in increased expression of CAT mRNA] (PMID 32376357)
- [Vehicle Emissions results in increased abundance of Particulate Matter] which results in increased expression of CAT protein (PMID 34057650)
- [Vehicle Emissions results in increased abundance of Particulate Matter] which results in decreased expression of CAVIN2A protein (PMID 34057650)
- [Vehicle Emissions results in increased abundance of Particulate Matter] which results in increased expression of CBR1L protein (PMID 34057650)
- [Vehicle Emissions results in increased abundance of Particulate Matter] which results in decreased expression of CBX3A protein (PMID 34057650)
- [Vehicle Emissions results in increased abundance of Particulate Matter] which results in decreased expression of CBX5 protein (PMID 34057650)
- [Vehicle Emissions results in increased abundance of Particulate Matter] which results in increased expression of CBX7A mRNA (PMID 34057650)
- [Vehicle Emissions results in increased abundance of Particulate Matter] which results in decreased expression of CCDC12 protein (PMID 34057650)
- [Vehicle Emissions results in increased abundance of Particulate Matter] which results in increased expression of CCDC125 mRNA (PMID 34057650)
- [Vehicle Emissions results in increased abundance of Particulate Matter] which results in increased expression of CCDC127A mRNA (PMID 34057650)
- [Vehicle Emissions results in increased abundance of Particulate Matter] which results in decreased expression of CCDC136A protein (PMID 34057650)
- [Vehicle Emissions results in increased abundance of Particulate Matter] which results in increased expression of CCL20A.3 mRNA (PMID 36371460)
- [Vehicle Emissions results in increased abundance of Particulate Matter] which results in increased expression of CCL25B mRNA (PMID 34057650)
- [Vehicle Emissions results in increased abundance of Particulate Matter] which results in increased expression of CCL27A mRNA (PMID 34057650)
- [Vehicle Emissions results in increased abundance of Particulate Matter] which results in decreased expression of CCNB1 mRNA (PMID 34057650)
- [Vehicle Emissions results in increased abundance of Particulate Matter] which results in increased expression of CCND2B mRNA (PMID 34057650)
- [Vehicle Emissions results in increased abundance of Particulate Matter] which results in increased expression of CCR9A mRNA (PMID 34057650, 36371460)
- [Vehicle Emissions results in increased abundance of Particulate Matter] which results in decreased expression of CD74A mRNA (PMID 36371460)
- [Vehicle Emissions results in increased abundance of Particulate Matter] which results in decreased expression of CD81B mRNA (PMID 36371460)
- [Vehicle Emissions results in increased abundance of Particulate Matter] which results in increased expression of CDA mRNA (PMID 34057650)
- [Vehicle Emissions results in increased abundance of Particulate Matter] which results in decreased expression of CDC26 protein (PMID 34057650)
- [Vehicle Emissions results in increased abundance of Particulate Matter] which results in increased expression of CDKN1A mRNA (PMID 34057650)
- [Vehicle Emissions results in increased abundance of Particulate Matter] which results in decreased expression of CEBPB mRNA (PMID 34057650)
- [Vehicle Emissions results in increased abundance of Particulate Matter] which results in decreased expression of CEL.1 protein (PMID 34057650)
- [Vehicle Emissions results in increased abundance of Particulate Matter] which results in increased expression of CEL.1 mRNA (PMID 36371460)
- [Vehicle Emissions results in increased abundance of Particulate Matter] which results in decreased expression of CELA1.3 protein (PMID 34057650)
- [Vehicle Emissions results in increased abundance of Particulate Matter] which results in decreased expression of CELA1.4 protein (PMID 34057650)
- [Vehicle Emissions results in increased abundance of Particulate Matter] which results in decreased expression of CELA1.6 protein (PMID 34057650)
- [Vehicle Emissions results in increased abundance of Particulate Matter] which results in increased expression of CELA1.6 mRNA (PMID 34057650, 36371460)
- [Vehicle Emissions results in increased abundance of Particulate Matter] which results in increased expression of CES2B protein (PMID 34057650)
- [Vehicle Emissions results in increased abundance of Particulate Matter] which results in increased expression of CFAP100 mRNA (PMID 34057650)
- [Vehicle Emissions results in increased abundance of Particulate Matter] which results in increased expression of CFAP298 mRNA (PMID 34057650)
- [Vehicle Emissions results in increased abundance of Particulate Matter] which results in decreased expression of CFD protein (PMID 34057650)
- [Vehicle Emissions results in increased abundance of Particulate Matter] which results in increased expression of CFL1L mRNA (PMID 36371460)
- [Vehicle Emissions results in increased abundance of Particulate Matter] which results in decreased expression of CHADLB mRNA (PMID 34057650)
- [Vehicle Emissions results in increased abundance of Particulate Matter] which results in decreased expression of CHADLB protein (PMID 34057650)
- [Vehicle Emissions results in increased abundance of Particulate Matter] which results in decreased expression of CHGA protein (PMID 34057650)
- [Vehicle Emissions results in increased abundance of Particulate Matter] which results in decreased expression of CHIA.1 protein (PMID 34057650)
- [Vehicle Emissions results in increased abundance of Particulate Matter] which results in decreased expression of CHIA.2 protein (PMID 34057650)
- [Vehicle Emissions results in increased abundance of Particulate Matter] which results in increased expression of CHIA.2 mRNA (PMID 34057650, 36371460)
- [Vehicle Emissions results in increased abundance of Particulate Matter] which results in decreased expression of CHMP1A protein (PMID 34057650)
- [Vehicle Emissions results in increased abundance of Particulate Matter] which results in increased expression of CHRNA4B mRNA (PMID 34057650)
- [Vehicle Emissions results in increased abundance of Particulate Matter] which results in decreased expression of CHRNB3B mRNA (PMID 34057650)
- [Vehicle Emissions results in increased abundance of Particulate Matter] which results in decreased expression of CKMT2A mRNA (PMID 34057650)
- [Vehicle Emissions results in increased abundance of Particulate Matter] which results in decreased expression of CKMT2A protein (PMID 34057650)
- [Vehicle Emissions results in increased abundance of Particulate Matter] which results in decreased expression of CLRN1 mRNA (PMID 34057650)
- [Vehicle Emissions results in increased abundance of Particulate Matter] which results in increased expression of CMBL protein (PMID 34057650)
- [Vehicle Emissions results in increased abundance of Particulate Matter] which results in decreased expression of CMLC1 protein (PMID 34057650)
- [Vehicle Emissions results in increased abundance of Particulate Matter] which results in decreased expression of CNGA1A mRNA (PMID 34057650)
- [Vehicle Emissions results in increased abundance of Particulate Matter] which results in decreased expression of CNMD protein (PMID 34057650)
- [Vehicle Emissions results in increased abundance of Particulate Matter] which results in decreased expression of CNRIP1A protein (PMID 34057650)
- [Vehicle Emissions results in increased abundance of Particulate Matter] which results in decreased expression of COG7 protein (PMID 34057650)
- [Vehicle Emissions results in increased abundance of Particulate Matter] which results in increased expression of COL10A1A mRNA (PMID 36371460)
- [Vehicle Emissions results in increased abundance of Particulate Matter] which results in decreased expression of COL11A1A protein (PMID 34057650)
- [Vehicle Emissions results in increased abundance of Particulate Matter] which results in decreased expression of COL11A2 protein (PMID 34057650)
- [Vehicle Emissions results in increased abundance of Particulate Matter] which results in decreased expression of COL1A1A protein (PMID 34057650)
- [Vehicle Emissions results in increased abundance of Particulate Matter] which results in decreased expression of COL28A1A protein (PMID 34057650)
- [Vehicle Emissions results in increased abundance of Particulate Matter] which results in decreased expression of COL2A1A protein (PMID 34057650)
- [Vehicle Emissions results in increased abundance of Particulate Matter] which results in decreased expression of COL2A1B protein (PMID 34057650)
- [Vehicle Emissions results in increased abundance of Particulate Matter] which results in decreased expression of COL9A1A protein (PMID 34057650)
- [Vehicle Emissions results in increased abundance of Particulate Matter] which results in decreased expression of COL9A1B protein (PMID 34057650)
- [Vehicle Emissions results in increased abundance of Particulate Matter] which results in decreased expression of COL9A2 protein (PMID 34057650)
- [Vehicle Emissions results in increased abundance of Particulate Matter] which results in decreased expression of COL9A3 protein (PMID 34057650)
- [Vehicle Emissions results in increased abundance of Particulate Matter] which results in decreased expression of COMTD1 protein (PMID 34057650)
- [Vehicle Emissions results in increased abundance of Particulate Matter] which results in decreased expression of COPS5 protein (PMID 34057650)
- [Vehicle Emissions results in increased abundance of Particulate Matter] which results in increased expression of COX17 mRNA (PMID 34057650)
- [Vehicle Emissions results in increased abundance of Particulate Matter] which results in decreased expression of COX5B2 protein (PMID 34057650)
- [Vehicle Emissions results in increased abundance of Particulate Matter] which results in decreased expression of COX7A2A protein (PMID 34057650)
- [Vehicle Emissions results in increased abundance of Particulate Matter] which results in decreased expression of COX7B mRNA (PMID 36371460)
- [Vehicle Emissions results in increased abundance of Particulate Matter] which results in decreased expression of COX8A mRNA (PMID 36371460)
- [Vehicle Emissions results in increased abundance of Particulate Matter] which results in decreased expression of CPA1 protein (PMID 34057650)
- [Vehicle Emissions results in increased abundance of Particulate Matter] which results in decreased expression of CPA4 protein (PMID 34057650)
- [Vehicle Emissions results in increased abundance of Particulate Matter] which results in increased expression of CPA4 mRNA (PMID 36371460)
- [Vehicle Emissions results in increased abundance of Particulate Matter] which affects the expression of CPA5 mRNA (PMID 36371460)
- [Vehicle Emissions results in increased abundance of Particulate Matter] which results in increased expression of CPA5 mRNA (PMID 34057650)
- [Vehicle Emissions results in increased abundance of Particulate Matter] which results in decreased expression of CPB1 protein (PMID 34057650)
- [Vehicle Emissions results in increased abundance of Particulate Matter] which results in increased expression of CPB1 mRNA (PMID 36371460)
- [Vehicle Emissions results in increased abundance of Particulate Matter] which results in decreased expression of CPLX2 mRNA (PMID 34057650)
- [Vehicle Emissions results in increased abundance of Particulate Matter] which results in decreased expression of CPLX2 protein (PMID 34057650)
- [Vehicle Emissions results in increased abundance of Particulate Matter] which results in decreased expression of CPLX3B protein (PMID 34057650)
- [Vehicle Emissions results in increased abundance of Particulate Matter] which results in decreased expression of CPLX4A protein (PMID 34057650)
- [Vehicle Emissions results in increased abundance of Particulate Matter] which results in decreased expression of CPLX4C mRNA (PMID 34057650)
- [Vehicle Emissions results in increased abundance of Particulate Matter] which results in decreased expression of CRACR2B mRNA (PMID 34057650)
- [Vehicle Emissions results in increased abundance of Particulate Matter] which results in increased expression of CRFB12 mRNA (PMID 34057650)
- [Vehicle Emissions results in increased abundance of Particulate Matter] which results in increased expression of CROT protein (PMID 34057650)
- [Vehicle Emissions results in increased abundance of Particulate Matter] which results in decreased expression of CRP2 protein (PMID 34057650)
- [Vehicle Emissions results in increased abundance of Particulate Matter] which results in increased expression of CRP3 mRNA (PMID 34057650)
- [Vehicle Emissions results in increased abundance of Particulate Matter] which results in increased expression of CRY1B mRNA (PMID 34057650)
- [Vehicle Emissions results in increased abundance of Particulate Matter] which results in increased expression of CRY2 mRNA (PMID 34057650)
- [Vehicle Emissions results in increased abundance of Particulate Matter] which results in decreased expression of CRY3B mRNA (PMID 34057650)
- [Vehicle Emissions results in increased abundance of Particulate Matter] which results in increased expression of CRY5 mRNA (PMID 34057650)
- [Vehicle Emissions results in increased abundance of Particulate Matter] which results in decreased expression of CRYAA mRNA (PMID 34057650)
- [Vehicle Emissions results in increased abundance of Particulate Matter] which results in decreased expression of CRYAA protein (PMID 34057650)
- [Vehicle Emissions results in increased abundance of Particulate Matter] which results in decreased expression of CRYBA1A protein (PMID 34057650)
- [Vehicle Emissions results in increased abundance of Particulate Matter] which results in decreased expression of CRYBA1B mRNA (PMID 34057650)
- [Vehicle Emissions results in increased abundance of Particulate Matter] which results in decreased expression of CRYBA1L1 mRNA (PMID 34057650)
- [Vehicle Emissions results in increased abundance of Particulate Matter] which results in decreased expression of CRYBA1L1 protein (PMID 34057650)
- [Vehicle Emissions results in increased abundance of Particulate Matter] which results in decreased expression of CRYBA4 mRNA (PMID 34057650)
- [Vehicle Emissions results in increased abundance of Particulate Matter] which results in decreased expression of CRYBB1L2 mRNA (PMID 34057650)
- [Vehicle Emissions results in increased abundance of Particulate Matter] which results in decreased expression of CRYBGX protein (PMID 34057650)
- [Vehicle Emissions results in increased abundance of Particulate Matter] which results in increased expression of CRY-DASH mRNA (PMID 34057650)
- [Vehicle Emissions results in increased abundance of Particulate Matter] which results in decreased expression of CRYGMX mRNA (PMID 34057650)
- [Vehicle Emissions results in increased abundance of Particulate Matter] which results in decreased expression of CRYGMX protein (PMID 34057650)
- [Vehicle Emissions results in increased abundance of Particulate Matter] which results in decreased expression of CRYGMXL2 mRNA (PMID 34057650)
- [Vehicle Emissions results in increased abundance of Particulate Matter] which results in increased expression of CSF1B mRNA (PMID 34057650)
- [Vehicle Emissions results in increased abundance of Particulate Matter] which results in increased expression of CST14B.2 mRNA (PMID 36371460)
- [Vehicle Emissions results in increased abundance of Particulate Matter] which results in decreased expression of CST3 protein (PMID 34057650)
- [Vehicle Emissions results in increased abundance of Particulate Matter] which results in decreased expression of CTBP2A protein (PMID 34057650)
- 2-methyl-2H-pyrazole-3-carboxylic acid (2-methyl-4-o-tolylazophenyl)amide inhibits the reaction [Particulate Matter analog results in decreased expression of CTNNB1 protein] (PMID 27216425)
- Chir 99021 inhibits the reaction [Particulate Matter analog results in decreased expression of CTNNB1 protein] (PMID 27216425)
- [Vehicle Emissions results in increased abundance of Particulate Matter] which results in decreased expression of CTNND2A protein (PMID 34057650)
- [Vehicle Emissions results in increased abundance of Particulate Matter] which results in increased expression of CTRB.1 mRNA (PMID 36371460)
- [Vehicle Emissions results in increased abundance of Particulate Matter] which results in decreased expression of CTRB1 protein (PMID 34057650)
- [Vehicle Emissions results in increased abundance of Particulate Matter] which results in increased expression of CTRB1 mRNA (PMID 34057650)
- [Vehicle Emissions results in increased abundance of Particulate Matter] which results in increased expression of CTRB.2 mRNA (PMID 36371460)
- [Vehicle Emissions results in increased abundance of Particulate Matter] which affects the expression of CTRB.3 mRNA (PMID 36371460)
- [Vehicle Emissions results in increased abundance of Particulate Matter] which results in decreased expression of CTRB.3 protein (PMID 34057650)
- [Vehicle Emissions results in increased abundance of Particulate Matter] which results in increased expression of CTRB.3 mRNA (PMID 34057650)
- [Vehicle Emissions results in increased abundance of Particulate Matter] which results in decreased expression of CTRL protein (PMID 34057650)
- [Vehicle Emissions results in increased abundance of Particulate Matter] which results in increased expression of CTRL mRNA (PMID 34057650, 36371460)
- [Vehicle Emissions results in increased abundance of Particulate Matter] which results in increased expression of CTSL.1 mRNA (PMID 34057650)
- [Vehicle Emissions results in increased abundance of Particulate Matter] which results in increased expression of CTSS2.2 mRNA (PMID 34057650)
- [Vehicle Emissions results in increased abundance of Particulate Matter] which results in decreased expression of CTTNBP2NLB mRNA (PMID 34057650)
- [Vehicle Emissions results in increased abundance of Particulate Matter] which results in decreased expression of CXCR4B mRNA (PMID 36371460)
- [Vehicle Emissions results in increased abundance of Particulate Matter] which results in increased expression of CXL34B.11 mRNA (PMID 34057650)
- [Vehicle Emissions results in increased abundance of Particulate Matter] which results in increased expression of CYB5A mRNA (PMID 34057650)
- [Vehicle Emissions results in increased abundance of Particulate Matter] which results in increased expression of CYB5A protein (PMID 34057650)
- [Vehicle Emissions results in increased abundance of Particulate Matter] which results in decreased expression of CYP17A1 mRNA (PMID 34057650)
- CYP1A gene mutant form results in increased susceptibility to Particulate Matter (PMID 34057650)
- [Vehicle Emissions results in increased abundance of Particulate Matter] which results in increased expression of CYP1A mRNA (PMID 34057650, 36371460)
- [Vehicle Emissions results in increased abundance of Particulate Matter] which results in increased expression of CYP1A protein (PMID 34057650)
- 2-methyl-2H-pyrazole-3-carboxylic acid (2-methyl-4-o-tolylazophenyl)amide inhibits the reaction [Particulate Matter analog results in increased activity of CYP1A1 protein] (PMID 27216425)
- 2-methyl-2H-pyrazole-3-carboxylic acid (2-methyl-4-o-tolylazophenyl)amide inhibits the reaction [Particulate Matter analog results in increased expression of CYP1A1 mRNA] (PMID 27216425)
- Chir 99021 inhibits the reaction [Particulate Matter analog results in increased activity of CYP1A1 protein] (PMID 27216425)
- Chir 99021 inhibits the reaction [Particulate Matter analog results in increased expression of CYP1A1 mRNA] (PMID 27216425)
- [Particulate Matter analog co-treated with 2-methyl-2H-pyrazole-3-carboxylic acid (2-methyl-4-o-tolylazophenyl)amide] results in increased expression of CYP1A1 mRNA (PMID 27216425)
- [Particulate Matter analog co-treated with Chir 99021] results in increased expression of CYP1A1 mRNA (PMID 27216425)
- [Vehicle Emissions results in increased abundance of Particulate Matter] which results in increased expression of CYP1B1 mRNA (PMID 34057650)
- [Vehicle Emissions results in increased abundance of Particulate Matter] which results in increased expression of CYP1C1 protein (PMID 34057650)
- [Vehicle Emissions results in increased abundance of Particulate Matter] which results in increased expression of CYP1C2 mRNA (PMID 34057650)
- [Vehicle Emissions results in increased abundance of Particulate Matter] which results in increased expression of CYP2AA12 mRNA (PMID 34057650)
- [Vehicle Emissions results in increased abundance of Particulate Matter] which results in decreased expression of CYP2AA3 mRNA (PMID 34057650)
- [Vehicle Emissions results in increased abundance of Particulate Matter] which results in increased expression of CYP2AA6 protein (PMID 34057650)
- [Vehicle Emissions results in increased abundance of Particulate Matter] which results in decreased expression of CYP2AA8 mRNA (PMID 34057650)
- [Vehicle Emissions results in increased abundance of Particulate Matter] which results in increased expression of CYP2AA9 protein (PMID 34057650)
- [Vehicle Emissions results in increased abundance of Particulate Matter] which results in increased expression of CYP2K16 mRNA (PMID 34057650)
- [Vehicle Emissions results in increased abundance of Particulate Matter] which results in increased expression of CYP2K18 mRNA (PMID 34057650)
- [Vehicle Emissions results in increased abundance of Particulate Matter] which results in increased expression of CYP2N13 mRNA (PMID 34057650)
- [Vehicle Emissions results in increased abundance of Particulate Matter] which results in increased expression of CYP2Y3 mRNA (PMID 34057650)
- [Vehicle Emissions results in increased abundance of Particulate Matter] which results in increased expression of CYP2Y3 protein (PMID 34057650)
- [Vehicle Emissions results in increased abundance of Particulate Matter] which results in increased expression of CYP3A65 mRNA (PMID 34057650, 36371460)
- [Vehicle Emissions results in increased abundance of Particulate Matter] which results in increased expression of CYP3A65 protein (PMID 34057650)
- [Vehicle Emissions results in increased abundance of Particulate Matter] which results in increased expression of CYP46A1.3 mRNA (PMID 34057650)
- [Vehicle Emissions results in increased abundance of Particulate Matter] which results in decreased expression of CYT1 protein (PMID 34057650)
- [Vehicle Emissions results in increased abundance of Particulate Matter] which results in decreased expression of CYT1L mRNA (PMID 36371460)
- [Vehicle Emissions results in increased abundance of Particulate Matter] which results in decreased expression of CYT1L protein (PMID 34057650)
- [Vehicle Emissions results in increased abundance of Particulate Matter] which results in increased expression of CYTB protein (PMID 34057650)
- [Vehicle Emissions results in increased abundance of Particulate Matter] which results in increased expression of DAO.1 protein (PMID 34057650)
- [Vehicle Emissions results in increased abundance of Particulate Matter] which results in decreased expression of DAO.2 mRNA (PMID 34057650)
- [Vehicle Emissions results in increased abundance of Particulate Matter] which results in increased expression of DBPA mRNA (PMID 34057650)
- [Vehicle Emissions results in increased abundance of Particulate Matter] which results in increased expression of DBPB mRNA (PMID 34057650)
- [Vehicle Emissions results in increased abundance of Particulate Matter] which results in decreased expression of DCLK1A protein (PMID 34057650)
- [Vehicle Emissions results in increased abundance of Particulate Matter] which results in increased expression of DDB2 mRNA (PMID 34057650)
- [Vehicle Emissions results in increased abundance of Particulate Matter] which results in decreased expression of DDT protein (PMID 34057650)
- [Vehicle Emissions results in increased abundance of Particulate Matter] which results in decreased expression of DDX39AB protein (PMID 34057650)
- [Vehicle Emissions results in increased abundance of Particulate Matter] which results in decreased expression of DDX39B protein (PMID 34057650)
- [Vehicle Emissions results in increased abundance of Particulate Matter] which results in decreased expression of DEAF1 mRNA (PMID 34057650)
- [Vehicle Emissions results in increased abundance of Particulate Matter] which results in decreased expression of DENND10 protein (PMID 34057650)
- [Vehicle Emissions results in increased abundance of Particulate Matter] which results in increased expression of DHRS13A.2 protein (PMID 34057650)
- [Vehicle Emissions results in increased abundance of Particulate Matter] which results in increased expression of DHRS13L1 mRNA (PMID 34057650)
- [Vehicle Emissions results in increased abundance of Particulate Matter] which results in increased expression of DHRS13L1 protein (PMID 34057650)
- [Vehicle Emissions results in increased abundance of Particulate Matter] which results in increased expression of DIMT1L mRNA (PMID 34057650)
- [Vehicle Emissions results in increased abundance of Particulate Matter] which results in decreased expression of DMRT2B mRNA (PMID 34057650)
- [Vehicle Emissions results in increased abundance of Particulate Matter] which results in increased expression of DNPH1 mRNA (PMID 34057650)
- [Vehicle Emissions results in increased abundance of Particulate Matter] which results in decreased expression of DPYS protein (PMID 34057650)
